Organism: Homo sapiens

Subunits:
Integrin alpha-4 (ITGA4, UniProt P13612). Integrins alpha-4/beta-1 (VLA-4) and alpha-4/beta-7 are receptors for fibronectin. They recognize one or more domains within the alternatively spliced CS-1 and CS-5 regions of fibronectin. They are also receptors for VCAM1. Integrin alpha-4/beta-1 recognizes the sequence Q-I-D-S in VCAM1. Integrin alpha-4/beta-7 is also a receptor for MADCAM1. It recognizes the sequence L-D-T in MADCAM1. On activated endothelial cells integrin VLA-4 triggers homotypic aggregation for most VLA-4-positive leukocyte cell lines. It may also participate in cytolytic T-cell interactions with target cells.
Integrin beta-1 (ITGB1, UniProt P05556)
Vascular cell adhesion protein 1 (VCAM1, UniProt P19320). Important in cell-cell recognition. Appears to function in leukocyte-endothelial cell adhesion. Interacts with the beta-1 integrin VLA4 on leukocytes, and mediates both adhesion and signal transduction. The VCAM1/VLA4 interaction may play a pathophysiologic role both in immune responses and in leukocyte emigration to sites of inflammation

Enzyme or complex: ITGA4-ITGB1-VCAM1 complex